Double Outlet Right Ventricle, Subpulmonary VSD
Organism: Homo sapiens
Source: DisGeNet, disease

Members (3):
1. CFC1, GDF1, YES1